Relations of Homo sapiens SLC25A46 in Comparative Toxicogenomics Database, through Pathway Commons

SLC25A46 is affected by (-)-epigallocatechin 3-gallate [PMID 22079256]; Arsenic [PMID 25304211]; Bisphenol B [PMID 34186270]; FR900359 [PMID 37730182]; Lactic Acid [PMID 30851411]; acrolein [PMID 32845096]; benzo[a]pyrene [PMID 30157460]; bisphenol A [PMID 25181051, 29458080, 30816183, 32528016, 34947998, 36232920]; bisphenol F [PMID 34186270]; caffeine [PMID 35688186]; carbamazepine [PMID 25979313]; cisplatin [PMID 27392435]; copper(II) sulfate [PMID 19549813]; dicrotophos [PMID 28302478]; methylmercury chloride [PMID 28001369]; ozone [PMID 32845096]; paracetamol [PMID 21420995]; perfluorooctane-1-sulfonic acid [PMID 27153767]; potassium chromate [PMID 22079256]; quercetin [PMID 21632981]; rotenone [PMID 33512557]; trichostatin A [PMID 24935251]; valproic acid [PMID 23179753, 24935251].